SynGO synapse annotation of Scn10a
GO-CAM causal activity model. Organism: Rattus norvegicus.
Rationale: Na channel that colocalizes with presynaptic proteins. 15/5/2017 Pim - Authors state: "We also found that the majority of Nav1.8- and Nav1.9-positive boutons were associated with the postsynaptic density protein PSD95 (Fig. 1E, F ..." "Overall, these data indicate that Nav1.8 and Nav1.9 are presynaptically expressed in a large proportion of DRG neurons. " - 'Integral ...' term derived from TM domains of Nav1.8.. Experimental description: p.560: DRG/SC co-cultures were prepared as previously described (Medvedeva et al., 2008). In brief, newborn (postnatal days (P)0 -2) Sprague-Dawley rats were sacrificed according to a protocol approved by the University of Iowa -- Highlighted 10 May 2017

Annotated activities:
1. activity of Scn10a [cell-based assay, confocal microscopy, immunodetection assay: PMID 19162133]
   occurs in: presynaptic membrane (part of glutamatergic synapse (part of dorsal root ganglion)) [PMID 19162133]

Gene products: Scn10a